Pathway figure: Decision tree for therapeutic strategy in FLT3-mutated relapsed/refractory (R/R) AML
Paper: Acute myeloid leukemia drug resistance: targetable nodes and the clinical trajectory of small-molecule inhibitors. Xixi Zhang, et al. Front Pharmacol. 2025 Nov 19;16(NA). PMC12672468, F2
Candidate Homo sapiens genes, from OCR of the figure and alias matching: FLT3, AXL, CBL

Caption: Decision tree for therapeutic strategy in FLT3-mutated relapsed/refractory (R/R) AML. The algorithm provides a stepwise framework for patients relapsing after prior FLT3 inhibitor therapy, classifying resistance into: (1) On-target resistance—secondary FLT3 alterations (e.g., TKD mutations); and (2) Off-target resistance—activation of bypass pathways (e.g., PI3K/AKT/mTOR, RAS) or extramedullary disease (EMD)
